Pathway figure: Transcriptomic and Metabolomic Analysis of the Effects of Exogenous Trehalose on Salt Tolerance in Watermelon (Citrullus lanatus)
Paper: Transcriptomic and Metabolomic Analysis of the Effects of Exogenous Trehalose on Salt Tolerance in Watermelon (Citrullus lanatus). Gaopeng Yuan, et al. Cells. 2022 Aug;11(15):2338. PMC9367363, F6
Automatic matches of the figure's words to Homo sapiens gene names (unchecked): MKS1, SFRP4, TBX1, MAP2K1, MAP2K2, MAP2K4, MAP2K3, CDKN2A, TF, TMEM37, PADI3, CD200

Caption: Analysis of MAPK signaling pathway—plant and plant hormone signal transduction in terms of DEGs. Red dotted box represents analysis of MAPK signaling pathway in terms of DEGs. Green dotted box represents analysis of plant hormone signal transduction in terms of DEGs. Genes in red line frame represent DEGs. The dots on the left represent the CK2–CK1 comparison group, and those on the right represent the T–CK2 comparison group. The color scale ranges from −3 to 4, with blue indicating down-regulation and red indicating up-regulation (see the color set scale). CK1 represents watermelon seedlings cultured in normal Hoagland solution; CK2 represents watermelon seedlings cultured in Hoagland solution containing 150 mM NaCl, and T represents watermelon seedlings cultured in Hoagland solution containing 150 mM NaCl and 20 mM trehalose.
